Organism: Homo sapiens
Category: Metabolite Pathway / Drug Action

## Summary
Rabeprazole is a drug that belongs to the anti secretory drug class. It is used as an anti-ulcer medication, and helps relieve gastric acid reflux, gastric irritation and gastric pain. It inhibits the proton pump action of ATPase, which blocks the final step of gastric acid secretion. The pathway begins in the parietal cell in the stomach, where rabeprazole and a hydrogen ion use the active metabolite in rabeprazole —rabeprazole thioether — to inhibit potassium-transporting ATPase at the secretory surface of the gastric parietal cell. Now in the gastric endothelial cell, these secretory surfaces are inhibited by rabeprazole and by G-Protein signalling cascade through somatostatin receptor type 4, which is activated by somatostatin. At the same time, potassium-transporting ATPase is activated by the G-protein signalling cascade, through histamine H2 receptor, gastrin/cholecystokinin type B receptor, and muscarinic acetylcholine receptor M3 which are activated by histamine, gastrin and acetylcholine, respectively. The potassium transporting ATPase also converts water and ATP to a phosphate molecule and ADP. Alongside the transporters, potassium is brought into the cell. Carbonic anhydrase 1 uses water and carbon dioxide to create hydrogen carbonate and a hydrogen ion, which are both transported out of the endothelial cell, into the gastric lumen. A chloride ion is transported into the gastric endothelial cell through a chloride anion exchanger and is transported out of the cell through a chloride intracellular channel protein 2, back into the gastric lumen.

## Reactions
1. Transport: Chloride ion [Cytosol] => Chloride ion [Extracellular Space]; transporter: Chloride intracellular channel protein 2 (CLIC2)
2. Adenosine triphosphate [Cytoplasm] + Water [Cytoplasm] + Hydrogen Ion [Cytoplasm] + Potassium [Extracellular Space] => Adenosine diphosphate [Cytoplasm] + Phosphate [Cytoplasm] + Hydrogen Ion [Extracellular Space] + Potassium [Cytoplasm]; catalyst: H(+)/K(+) ATPase subunit (ATP4B, ATP4A) in Cell Membrane; EC 3.6.3.10
3. Hydrogen + Rabeprazole => Active Metabolite of Rabeprazole; in Cytoplasm
4. Carbon dioxide + Water => Hydrogen Ion + Hydrogen carbonate; catalyst: Carbonic anhydrase 1 (CA1); EC 4.2.1.1; in Cytoplasm
5. Transport: Hydrogen carbonate [Cytoplasm] => Hydrogen carbonate

## Regulation
Inhibition (-): H(+)/K(+) ATPase subunit (ATP4B, ATP4A) [Cell Membrane]; Active Metabolite of Rabeprazole [Cytoplasm]; Rabeprazole inhibition of Gastric H(+)/K(+) ATPase
Activation (+): Histamine H2 receptor (HRH2) [Cell Membrane]; Histamine Activation of Histamine H2 Receptor; Histamine [Cell Membrane]
Activation (+): Gastrin Activation of Gastrin/cholecystokinin type B receptor; Gastrin/cholecystokinin type B receptor (CCKBR) [Cell Membrane]; Gastrin (GAST) [Cell Membrane]
Activation (+): H(+)/K(+) ATPase subunit (ATP4B, ATP4A); G-Protein Signaling Cascade; Gastrin/cholecystokinin type B receptor (CCKBR)
Inhibition (-): Somatostatin receptor type 4 (SSTR4); Somatostatin inhibition of Somatostatin receptor type 4; Somatostatin (SST)
Activation (+): Muscarinic acetylcholine receptor M3 (CHRM3); Acetylcholine; Acetylcholine activation of Muscarinic acetylcholine receptor M3

## Linked pathways
Histamine Activation of Histamine H2 Receptor; Gastrin Activation of Gastrin/cholecystokinin type B receptor; Somatostatin inhibition of Somatostatin receptor type 4; Acetylcholine activation of Muscarinic acetylcholine receptor M3; G-Protein Signaling Cascade (SMP0000751) via H(+)/K(+) ATPase subunit, Muscarinic acetylcholine receptor M3, Histamine H2 receptor; Rabeprazole inhibition of Gastric H(+)/K(+) ATPase

## Proteins
Potassium-transporting ATPase subunit beta (ATP4B, P51164); Potassium-transporting ATPase alpha chain 1 (ATP4A, P20648); Chloride intracellular channel protein 2 (CLIC2, O15247); Somatostatin receptor type 4 (SSTR4, P31391); Gastrin (GAST, P01350); Muscarinic acetylcholine receptor M3 (CHRM3, P20309); Histamine H2 receptor (HRH2, P25021); Gastrin/cholecystokinin type B receptor (CCKBR, P32239); Somatostatin (SST, P61278); Carbonic anhydrase 1 (CA1, P00915)

## Metabolites
Acetylcholine; Active Metabolite of Rabeprazole; Adenosine diphosphate; Adenosine triphosphate; Carbon dioxide; Chloride ion; Histamine; Hydrogen; Hydrogen Ion; Hydrogen carbonate; Phosphate; Potassium; Rabeprazole; Water

## References
PMID 10963283, PMID 1656976, PMID 15057823, PMID 15489334, PMID 2160952, PMID 2176086

Pathway: Rabeprazole Action Pathway (SMP0000229, PW000319)